Category: class b2 adhesion adhesion adgre
Organism: Homo sapiens
Source: GPCRdb, functional category of intercellular communication
Parent category: receptor

Members (5):
1. ADGRE1, ADGRE2, ADGRE3, ADGRE4P, ADGRE5